Text mining of the figure suggests these Homo sapiens genes: LINC01994, MAPK1, MAPK3, MAPK11, MAPK12, MAPK13, MAPK14, MAPK8, MAPK9, MAPK10, CHUK, IKBKB, IKBKG, IKBKE, TBK1, CD40, ARHGEF7, ASCC1, H3P40, BAK1, BAX, NFKBIA, RELA, SYT1, GORASP1, WNK1, IL1A, IL1B, TNF, IL6, XIRP1, CASP1, CASP2, CASP4, CASP5, CASP6, CASP8, CASP9, CASP10, CASP12, CASP14, CASP3, CASP7

Caption: Mycotoxin-triggered inflammatory cascades and aberrant apoptosis. Hyperactivation of MAPK and NF-κB signaling pathways: AFB1, OTA, and ZEN induce excessive activation of the MAPK and NF-κB signaling pathways, thereby promoting the secretion of pro-inflammatory cytokines and exacerbating systemic inflammatory responses. (A); dysregulation of intrinsic apoptosis: AFB1, OTA, and ZEN lead to intrinsic apoptotic pathway. (B)
Paper: Mycotoxin Contamination: Occurrence, Biotransformation, Pathogenic Mechanisms, and Strategies for Nutritional Intervention. Chenyu Yao, et al. Molecules. 2025 Oct;30(19). PMC12525999, F6
Pathway figure: Mycotoxin-triggered inflammatory cascades and aberrant apoptosis
